MNXR121299: alpha-D-ribose 1-methylphosphonate 5-phosphate C-P-lyase

Reaction: 5'-deoxyadenosine + alpha-D-ribose 1,2-cyclic phosphate 5-phosphate + sarcosine + L-methionine + Acceptor = S-adenosyl-L-methionine + alpha-D-ribose-1-[N-(phosphonomethyl)glycine] 5-phosphate + a reduced two electron carrier
Not balanced or not checked.
EC numbers: 4.7.1.1 (alpha-D-ribose 1-methylphosphonate 5-phosphate C-P-lyase)

The same reaction in each source database:
- MetaCyc RXN-17959: S-adenosyl-L-methionine + alpha-D-ribose-1-[N-(phosphonomethyl)glycine] 5-phosphate + a reduced two electron carrier => 5-phospho-alpha-D-ribose 1,2-cyclic phosphate + sarcosine + 5'-deoxyadenosine + L-methionine + an oxidized electron carrier
- ModelSEED rxn40853: S-Adenosyl-L-methionine + Donor-H2 + alpha-D-ribose-1-[N-(phosphonomethyl)glycine] 5-phosphate = L-Methionine + Sarcosine + 5'-Deoxyadenosine + Acceptor + 5-phospho-alpha-D-ribosyl 1,2-cyclic phosphate
